Pathway: glycolysis
Organism: Methanobacterium bryantii

Class: Carbohydrate degradation

Sub-pathway: D-glyceraldehyde 3-phosphate from glycerone phosphate
Step 1 of 1: Triosephosphate isomerase, gene tpiA, UniProt O74025, EC 5.3.1.1
  D-glyceraldehyde 3-phosphate = dihydroxyacetone phosphate [RHEA:18585]
  Location: Cytoplasm
  Evidence for the pathway: by sequence model

Sub-pathway: pyruvate from D-glyceraldehyde 3-phosphate
Step 1 of 5: Glyceraldehyde-3-phosphate dehydrogenase, gene gap, UniProt P19314, EC 1.2.1.59
  D-glyceraldehyde 3-phosphate + phosphate + NADP(+) = (2R)-3-phospho-glyceroyl phosphate + NADPH + H(+) [RHEA:10296]
  D-glyceraldehyde 3-phosphate + phosphate + NAD(+) = (2R)-3-phospho-glyceroyl phosphate + NADH + H(+) [RHEA:10300]
  Location: Cytoplasm
Step 2 of 5: Phosphoglycerate kinase, gene pgk, UniProt P20972, EC 2.7.2.3
  (2R)-3-phosphoglycerate + ATP = (2R)-3-phospho-glyceroyl phosphate + ADP [RHEA:14801]
  Location: Cytoplasm
